One subsystem of OptFlux repository model PpaMBEL1254, a genome-scale metabolic model of Komagataella pastoris: 318 reactions.
The model file names no subsystems; reactions are grouped by the subsystem or pathway that their identifiers have in BiGG, VMH, KEGG or MetaCyc, so a group may be only a fragment of its pathway.

- H+ [extracellular space] + malL [extracellular space] => H+ [cytosol] + malL [cytosol]. R00011, no gene assigned.
- malL [cytosol] + Phosphate [mitochondrion] <=> malL [mitochondrion] + Phosphate [cytosol]. R00012, no gene assigned.
- Citrate [cytosol] + malL [mitochondrion] <=> Citrate [mitochondrion] + malL [cytosol]. R00321, no gene assigned.
- Citrate [cytosol] + Phosphoenolpyruvate [mitochondrion] <=> Citrate [mitochondrion] + Phosphoenolpyruvate [cytosol]. R00323, no gene assigned.
- Citrate [cytosol] + Isocitrate [mitochondrion] <=> Citrate [mitochondrion] + Isocitrate [cytosol]. R00324, no gene assigned.
- Citrate [cytosol] + Isocitrate [peroxisome] <=> Citrate [peroxisome] + Isocitrate [cytosol]. R00325, no gene assigned.
- Citrate [peroxisome] + malL [cytosol] <=> Citrate [cytosol] + malL [peroxisome]. R00322, no gene assigned.
- malL [peroxisome] + Oxaloacetate [cytosol] <=> malL [cytosol] + Oxaloacetate [peroxisome]. R00799, no gene assigned.
- 2-Oxoglutarate [cytosol] + malL [extracellular space] <=> 2-Oxoglutarate [extracellular space] + malL [cytosol]. R00179, no gene assigned.
- dhorS [cytosol] + Ubiquinone 6 C39H58O4 [mitochondrion] => Orotate C5H3N2O4 [cytosol] + Ubiquinol 6 C39H60O4 [mitochondrion]. R00017, no gene assigned.
- ADP C10H12N5O10P2 [mitochondrion] + 3 H+ [cytosol] + Phosphate [mitochondrion] => ATP C10H12N5O13P3 [mitochondrion] + 2 H+ [mitochondrion] + H2O [mitochondrion]. R00027, no gene assigned.
- a_2dda7p [cytosol] <=> a_2dda7p [mitochondrion]. R00037, no gene assigned.
- a_2dhp [cytosol] <=> a_2dhp [mitochondrion]. R00038, no gene assigned.
- a_2hb [extracellular space] + H+ [extracellular space] => a_2hb [cytosol] + H+ [cytosol]. R00041, no gene assigned.
- a_2mbald [cytosol] <=> a_2mbald [mitochondrion]. R00048, no gene assigned.
- a_2mbtoh [cytosol] <=> a_2mbtoh [mitochondrion]. R00050, no gene assigned.
- a_2mppal [cytosol] <=> a_2mppal [mitochondrion]. R00052, no gene assigned.
- a_2obut [cytosol] <=> a_2obut [mitochondrion]. R00053, no gene assigned.
- a_2oxoadp [mitochondrion] => a_2oxoadp [cytosol]. R00054, no gene assigned.
- a_2phetoh [mitochondrion] <=> a_2phetoh [cytosol]. R00056, no gene assigned.
- a_34hpp [cytosol] + H+ [cytosol] <=> a_34hpp [mitochondrion] + H+ [mitochondrion]. R00059, no gene assigned.
- a_34hpp [cytosol] + H+ [cytosol] <=> a_34hpp [peroxisome] + H+ [peroxisome]. R00060, no gene assigned.
- a_3c3hmp [cytosol] <=> a_3c3hmp [mitochondrion]. R00062, no gene assigned.
- a_3c4mop [cytosol] <=> a_3c4mop [mitochondrion]. R00063, no gene assigned.
- a_3dh5hpb [cytosol] <=> a_3dh5hpb [mitochondrion]. R00065, no gene assigned.
- a_3mbald [cytosol] <=> a_3mbald [mitochondrion]. R00071, no gene assigned.
- a_3mob [cytosol] <=> a_3mob [mitochondrion]. R00073, no gene assigned.
- a_3mop [cytosol] <=> a_3mop [mitochondrion]. R00076, no gene assigned.
- a_3ophb_5 [cytosol] <=> a_3ophb_5 [mitochondrion]. R00077, no gene assigned.
- a_4abut [cytosol] <=> a_4abut [mitochondrion]. R00080, no gene assigned.
- a_4abz [cytosol] <=> a_4abz [mitochondrion]. R00082, no gene assigned.
- a_4H2Oglt [cytosol] <=> a_4H2Oglt [mitochondrion]. R00083, no gene assigned.
- a_4H2Oglt [cytosol] <=> a_4H2Oglt [peroxisome]. R00084, no gene assigned.
- a_4hbz [cytosol] <=> a_4hbz [mitochondrion]. R00087, no gene assigned.
- a_4hproLT [cytosol] <=> a_4hproLT [mitochondrion]. R00089, no gene assigned.
- a_5aop [cytosol] <=> a_5aop [mitochondrion]. R00092, no gene assigned.
- a_6pgl [cytosol] <=> a_6pgl [endoplasmic reticulum]. R00093, no gene assigned.
- a_8aonn [extracellular space] + H+ [extracellular space] => a_8aonn [cytosol] + H+ [cytosol]. R00094, no gene assigned.
- Acetaldehyde [mitochondrion] <=> Acetaldehyde [cytosol]. R00112, no gene assigned.
- Acetyl-CoA [cytosol] <=> Acetyl-CoA [nucleus]. R00115, no gene assigned.
- O Acetylcarnitine C9H17NO4 [peroxisome] => O Acetylcarnitine C9H17NO4 [cytosol]. R00141, no gene assigned.
- O Acetylcarnitine C9H17NO4 [cytosol] => O Acetylcarnitine C9H17NO4 [mitochondrion]. R00140, no gene assigned.
- O Acetylcarnitine C9H17NO4 [cytosol] + L-Carnitine [mitochondrion] => O Acetylcarnitine C9H17NO4 [mitochondrion] + L-Carnitine [cytosol]. R00338, no gene assigned.
- O Acetylcarnitine C9H17NO4 [peroxisome] + L-Carnitine [cytosol] => O Acetylcarnitine C9H17NO4 [cytosol] + L-Carnitine [peroxisome]. R00339, no gene assigned.
- L-Carnitine [cytosol] => L-Carnitine [peroxisome]. R00341, no gene assigned.
- Acetate [extracellular space] + H+ [extracellular space] => Acetate [cytosol] + H+ [cytosol]. R00145, no gene assigned.
- Acetate [cytosol] <=> Acetate [mitochondrion]. R00146, no gene assigned.
- Acetate [cytosol] <=> Acetate [peroxisome]. R00147, no gene assigned.
- Adenine [extracellular space] + H+ [extracellular space] => Adenine [cytosol] + H+ [cytosol]. R00151, no gene assigned.
- Adenine [cytosol] <=> Adenine [mitochondrion]. R00152, no gene assigned.
- Adenosine [extracellular space] + H+ [extracellular space] => Adenosine [cytosol] + H+ [cytosol]. R00162, no gene assigned.
- S-Adenosyl-L-homocysteine [cytosol] <=> S-Adenosyl-L-homocysteine [mitochondrion]. R00171, no gene assigned.
- alaL [extracellular space] + H+ [extracellular space] => alaL [cytosol] + H+ [cytosol]. R00184, no gene assigned.
- alaL [mitochondrion] => alaL [cytosol]. R00187, no gene assigned.
- S-Adenosyl-L-methionine [extracellular space] + H+ [extracellular space] => S-Adenosyl-L-methionine [cytosol] + H+ [cytosol]. R00221, no gene assigned.
- S-Adenosyl-L-methionine [cytosol] <=> S-Adenosyl-L-methionine [mitochondrion]. R00222, no gene assigned.
- AMP C10H12N5O7P [nucleus] <=> AMP C10H12N5O7P [cytosol]. R00228, no gene assigned.
- argL [extracellular space] + H+ [extracellular space] => argL [cytosol] + H+ [cytosol]. R00243, no gene assigned.
- argL [cytosol] + H+ [cytosol] <=> argL [mitochondrion] + H+ [mitochondrion]. R00242, no gene assigned.
- argL [cytosol] + H+ [vacuole] => argL [vacuole] + H+ [cytosol]. R00244, no gene assigned.
- asnL [extracellular space] + H+ [extracellular space] => asnL [cytosol] + H+ [cytosol]. R00253, no gene assigned.
- asnL [cytosol] + H+ [cytosol] <=> asnL [mitochondrion] + H+ [mitochondrion]. R00252, no gene assigned.
- asnL [cytosol] + H+ [vacuole] => asnL [vacuole] + H+ [cytosol]. R00254, no gene assigned.
- asnL [vacuole] + H+ [vacuole] => asnL [cytosol] + H+ [cytosol]. R00255, no gene assigned.
- aspL [extracellular space] + H+ [extracellular space] => aspL [cytosol] + H+ [cytosol]. R00265, no gene assigned.
- aspL [cytosol] + gluL [peroxisome] <=> aspL [peroxisome] + gluL [cytosol]. R00260, no gene assigned.
- aspL [mitochondrion] + gluL [cytosol] => aspL [cytosol] + gluL [mitochondrion]. R00259, no gene assigned.
- aspL [cytosol] + Flavin adenine dinucleotide oxidized [mitochondrion] => Flavin adenine dinucleotide reduced [mitochondrion] + H+ [cytosol] + Iminoaspartate [cytosol]. R00262, no gene assigned.
- aspL [cytosol] + H+ [cytosol] <=> aspL [mitochondrion] + H+ [mitochondrion]. R00263, no gene assigned.
- aspL [cytosol] + H+ [cytosol] <=> aspL [nucleus] + H+ [nucleus]. R00264, no gene assigned.
- aspL [nucleus] <=> aspL [cytosol]. R00266, no gene assigned.
- gluL [cytosol] + H+ [cytosol] <=> gluL [nucleus] + H+ [nucleus]. R00626, no gene assigned.
- gluL [cytosol] + Hydroxide ion HO [mitochondrion] => gluL [mitochondrion] + Hydroxide ion HO [cytosol]. R00628, no gene assigned.
- Hydroxide ion HO [mitochondrion] + Phosphate [cytosol] <=> Hydroxide ion HO [cytosol] + Phosphate [mitochondrion]. R00981, no gene assigned.
- gluL [cytosol] => gluL [mitochondrion]. R00630, no gene assigned.
- aspL [vacuole] + H+ [vacuole] => aspL [cytosol] + H+ [cytosol]. R00267, no gene assigned.
- AMP C10H12N5O7P [peroxisome] + ATP C10H12N5O13P3 [cytosol] + H+ [peroxisome] => AMP C10H12N5O7P [cytosol] + ATP C10H12N5O13P3 [peroxisome] + H+ [cytosol]. R00274, no gene assigned.
- ATP C10H12N5O13P3 [cytosol] + H2O [cytosol] => ADP C10H12N5O10P2 [cytosol] + H+ [extracellular space] + Phosphate [cytosol]. R00281, no gene assigned.
- ADP C10H12N5O10P2 [Golgi apparatus] + 3 H+ [cytosol] + Phosphate [Golgi apparatus] => ATP C10H12N5O13P3 [Golgi apparatus] + 2 H+ [Golgi apparatus] + H2O [Golgi apparatus]. R00282, no gene assigned.
- ADP C10H12N5O10P2 [vacuole] + 3 H+ [cytosol] + Phosphate [vacuole] => ATP C10H12N5O13P3 [vacuole] + 2 H+ [vacuole] + H2O [vacuole]. R00283, no gene assigned.
- ADP C10H12N5O10P2 [cytosol] + ATP C10H12N5O13P3 [mitochondrion] + H+ [cytosol] => ADP C10H12N5O10P2 [mitochondrion] + ATP C10H12N5O13P3 [cytosol] + H+ [mitochondrion]. R00284, no gene assigned.
- ADP C10H12N5O10P2 [peroxisome] + ATP C10H12N5O13P3 [cytosol] + H+ [peroxisome] => ADP C10H12N5O10P2 [cytosol] + ATP C10H12N5O13P3 [peroxisome] + H+ [cytosol]. R00285, no gene assigned.
- Biotin [extracellular space] + H+ [extracellular space] => Biotin [cytosol] + H+ [cytosol]. R00290, no gene assigned.
- N-Carbamoyl-L-aspartate [nucleus] <=> N-Carbamoyl-L-aspartate [cytosol]. R00306, no gene assigned.
- Carbamoyl phosphate [cytosol] <=> Carbamoyl phosphate [nucleus]. R00309, no gene assigned.
- CDP C9H12N3O11P2 [cytosol] <=> CDP C9H12N3O11P2 [nucleus]. R00311, no gene assigned.
- Choline C5H14NO [extracellular space] + H+ [extracellular space] => Choline C5H14NO [cytosol] + H+ [cytosol]. R00314, no gene assigned.
- CO2 [cytosol] <=> CO2 [Golgi apparatus]. R00328, no gene assigned.
- CO2 [cytosol] <=> CO2 [mitochondrion]. R00329, no gene assigned.
- CO2 [nucleus] <=> CO2 [cytosol]. R00330, no gene assigned.
- CO2 [cytosol] <=> CO2 [peroxisome]. R00331, no gene assigned.
- CO2 [cytosol] <=> CO2 [vacuole]. R00332, no gene assigned.
- Coenzyme A [cytosol] => Coenzyme A [mitochondrion]. R00334, no gene assigned.
- Coenzyme A [cytosol] <=> Coenzyme A [nucleus]. R00335, no gene assigned.
- L-Carnitine [mitochondrion] => L-Carnitine [cytosol]. R00340, no gene assigned.
- Cytosine [extracellular space] + H+ [extracellular space] => Cytosine [cytosol] + H+ [cytosol]. R00347, no gene assigned.
- CMP C9H12N3O8P [mitochondrion] + CTP C9H12N3O14P3 [cytosol] + 2 H+ [cytosol] => CMP C9H12N3O8P [cytosol] + CTP C9H12N3O14P3 [mitochondrion] + 2 H+ [mitochondrion]. R00351, no gene assigned.
- cysL [extracellular space] + H+ [extracellular space] => cysL [cytosol] + H+ [cytosol]. R00354, no gene assigned.
- cystL [cytosol] <=> cystL [peroxisome]. R00360, no gene assigned.
- Cytidine [extracellular space] + H+ [extracellular space] => Cytidine [cytosol] + H+ [cytosol]. R00363, no gene assigned.
- dad2 [extracellular space] + H+ [extracellular space] => dad2 [cytosol] + H+ [cytosol]. R00367, no gene assigned.
- DADP C10H12N5O9P2 [cytosol] <=> DADP C10H12N5O9P2 [nucleus]. R00368, no gene assigned.
- 7,8-Diaminononanoate [extracellular space] + H+ [extracellular space] => 7,8-Diaminononanoate [cytosol] + H+ [cytosol]. R00369, no gene assigned.
- DCDP C9H12N3O10P2 [cytosol] <=> DCDP C9H12N3O10P2 [nucleus]. R00371, no gene assigned.
- Deoxycytidine [extracellular space] + H+ [extracellular space] => Deoxycytidine [cytosol] + H+ [cytosol]. R00375, no gene assigned.
- DGDP C10H12N5O10P2 [cytosol] <=> DGDP C10H12N5O10P2 [nucleus]. R00382, no gene assigned.
- Deoxyguanosine [extracellular space] + H+ [extracellular space] => Deoxyguanosine [cytosol] + H+ [cytosol]. R00384, no gene assigned.
- Dihydroxyacetone phosphate [mitochondrion] => Dihydroxyacetone phosphate [cytosol]. R00388, no gene assigned.
- 7,8-Dihydrofolate [cytosol] <=> 7,8-Dihydrofolate [mitochondrion]. R00390, no gene assigned.
- Dihydroneopterin [cytosol] <=> Dihydroneopterin [mitochondrion]. R00392, no gene assigned.
- Dihydropteroate [cytosol] <=> Dihydropteroate [mitochondrion]. R00396, no gene assigned.
- Deoxyinosine [extracellular space] + H+ [extracellular space] => Deoxyinosine [cytosol] + H+ [cytosol]. R00400, no gene assigned.
- H+ [extracellular space] + lacD [extracellular space] => H+ [cytosol] + lacD [cytosol]. R00405, no gene assigned.
- 2 Ferricytochrome c C42H52FeN8O6S2 [mitochondrion] + lacD [cytosol] => 2 Ferrocytochrome c C42H53FeN8O6S2 [mitochondrion] + Pyruvate [cytosol]. R00403, no gene assigned.
- 4 Ferrocytochrome c C42H53FeN8O6S2 [mitochondrion] + 6 H+ [mitochondrion] + O2 [mitochondrion] => 4 Ferricytochrome c C42H52FeN8O6S2 [mitochondrion] + 6 H+ [cytosol] + 2 H2O [mitochondrion]. R00028, no gene assigned.
- 2 Ferricytochrome c C42H52FeN8O6S2 [mitochondrion] + 1.5 H+ [mitochondrion] + Ubiquinol 6 C39H60O4 [mitochondrion] => 2 Ferrocytochrome c C42H53FeN8O6S2 [mitochondrion] + 1.5 H+ [cytosol] + Ubiquinone 6 C39H58O4 [mitochondrion]. R00352, no gene assigned.
- 2 Ferricytochrome c C42H52FeN8O6S2 [mitochondrion] + lacL [cytosol] => 2 Ferrocytochrome c C42H53FeN8O6S2 [mitochondrion] + Pyruvate [cytosol]. R00786, no gene assigned.
- lacD [cytosol] + Pyruvate [mitochondrion] <=> lacD [mitochondrion] + Pyruvate [cytosol]. R00406, no gene assigned.
- H+ [cytosol] + lacD [cytosol] <=> H+ [mitochondrion] + lacD [mitochondrion]. R00407, no gene assigned.
- H+ [extracellular space] + Pyruvate [extracellular space] <=> H+ [cytosol] + Pyruvate [cytosol]. R01059, no gene assigned.
- H+ [cytosol] + Pyruvate [cytosol] <=> H+ [mitochondrion] + Pyruvate [mitochondrion]. R01060, no gene assigned.
- H+ [cytosol] + Pyruvate [cytosol] <=> H+ [peroxisome] + Pyruvate [peroxisome]. R01061, no gene assigned.
- Dolichol phosphate C15H27O4P [cytosol] + GDP-D-mannose [cytosol] => Dolichyl phosphate D mannose C21H38O9P [endoplasmic reticulum] + GDP C10H12N5O11P2 [cytosol]. R00412, no gene assigned.
- Dolichol phosphate C15H27O4P [cytosol] + H+ [cytosol] <=> Dolichol phosphate C15H27O4P [endoplasmic reticulum] + H+ [endoplasmic reticulum]. R00413, no gene assigned.
- DUMP C9H11N2O8P [cytosol] <=> DUMP C9H11N2O8P [nucleus]. R00425, no gene assigned.
- Deoxyuridine [extracellular space] + H+ [extracellular space] => Deoxyuridine [cytosol] + H+ [cytosol]. R00428, no gene assigned.
- L erythro 4 Hydroxyglutamate C5H8NO5 [cytosol] <=> L erythro 4 Hydroxyglutamate C5H8NO5 [mitochondrion]. R00431, no gene assigned.
- L erythro 4 Hydroxyglutamate C5H8NO5 [cytosol] <=> L erythro 4 Hydroxyglutamate C5H8NO5 [peroxisome]. R00432, no gene assigned.
- D-Erythrose 4-phosphate [cytosol] <=> D-Erythrose 4-phosphate [mitochondrion]. R00433, no gene assigned.
- Ergosterol C28H44O [endoplasmic reticulum] <=> Ergosterol C28H44O [cytosol]. R00447, no gene assigned.
- Ergosta 5 7 22 24 28 tetraen 3beta ol C28H42O [cytosol] <=> Ergosta 5 7 22 24 28 tetraen 3beta ol C28H42O [endoplasmic reticulum]. R00448, no gene assigned.
- Ethanol [cytosol] <=> Ethanol [mitochondrion]. R00452, no gene assigned.
- c100 [cytosol] => c100 [peroxisome]. R00453, no gene assigned.
- c120 [cytosol] => c120 [peroxisome]. R00454, no gene assigned.
- c140 [cytosol] => c140 [peroxisome]. R00455, no gene assigned.
- c141 [cytosol] => c141 [peroxisome]. R00456, no gene assigned.
- c160 [cytosol] => c160 [peroxisome]. R00457, no gene assigned.
- c161 [cytosol] => c161 [peroxisome]. R00458, no gene assigned.
- c080 [cytosol] => c080 [peroxisome]. R00459, no gene assigned.
- c120ACP [mitochondrion] => c120ACP [cytosol]. R00460, no gene assigned.
- c140ACP [mitochondrion] => c140ACP [cytosol]. R00461, no gene assigned.
- c141ACP [mitochondrion] => c141ACP [cytosol]. R00462, no gene assigned.
- c160ACP [mitochondrion] => c160ACP [cytosol]. R00463, no gene assigned.
- c161ACP [mitochondrion] => c161ACP [cytosol]. R00464, no gene assigned.
- c180ACP [mitochondrion] => c180ACP [cytosol]. R00465, no gene assigned.
- c181ACP [mitochondrion] => c181ACP [cytosol]. R00466, no gene assigned.
- c140coa [cytosol] + ATP C10H12N5O13P3 [peroxisome] + H2O [peroxisome] => ADP C10H12N5O10P2 [peroxisome] + H+ [peroxisome] + Phosphate [peroxisome] + c140coa [peroxisome]. R00475, no gene assigned.
- c141coa [cytosol] + ATP C10H12N5O13P3 [peroxisome] + H2O [peroxisome] => ADP C10H12N5O10P2 [peroxisome] + H+ [peroxisome] + Phosphate [peroxisome] + c141coa [peroxisome]. R00476, no gene assigned.
- c160coa [cytosol] + ATP C10H12N5O13P3 [peroxisome] + H2O [peroxisome] => ADP C10H12N5O10P2 [peroxisome] + H+ [peroxisome] + Phosphate [peroxisome] + c160coa [peroxisome]. R00477, no gene assigned.
- c161coa [cytosol] + ATP C10H12N5O13P3 [peroxisome] + H2O [peroxisome] => ADP C10H12N5O10P2 [peroxisome] + H+ [peroxisome] + Phosphate [peroxisome] + c161coa [peroxisome]. R00478, no gene assigned.
- c180coa [cytosol] + ATP C10H12N5O13P3 [peroxisome] + H2O [peroxisome] => ADP C10H12N5O10P2 [peroxisome] + H+ [peroxisome] + Phosphate [peroxisome] + c180coa [peroxisome]. R00479, no gene assigned.
- c181coa [cytosol] + ATP C10H12N5O13P3 [peroxisome] + H2O [peroxisome] => ADP C10H12N5O10P2 [peroxisome] + H+ [peroxisome] + Phosphate [peroxisome] + c181coa [peroxisome]. R00480, no gene assigned.
- Flavin adenine dinucleotide oxidized [cytosol] + FMN C17H19N4O9P [mitochondrion] => Flavin adenine dinucleotide oxidized [mitochondrion] + FMN C17H19N4O9P [cytosol]. R00495, no gene assigned.
- Formate [mitochondrion] => Formate [cytosol]. R00546, no gene assigned.
- Formate [cytosol] + H+ [cytosol] + Ubiquinone 6 C39H58O4 [mitochondrion] => CO2 [cytosol] + Ubiquinol 6 C39H60O4 [mitochondrion]. R00533, no gene assigned.
- Farnesyl diphosphate [cytosol] <=> Farnesyl diphosphate [mitochondrion]. R00549, no gene assigned.
- D-Fructose [extracellular space] + H+ [extracellular space] => D-Fructose [cytosol] + H+ [cytosol]. R00552, no gene assigned.
- Fumarate [extracellular space] + H+ [extracellular space] => Fumarate [cytosol] + H+ [cytosol]. R00561, no gene assigned.
- Flavin adenine dinucleotide reduced [mitochondrion] + Fumarate [cytosol] => Flavin adenine dinucleotide oxidized [mitochondrion] + Succinate [cytosol]. R00547, no gene assigned.
- Phosphate [mitochondrion] + Succinate [cytosol] => Phosphate [cytosol] + Succinate [mitochondrion]. R01128, no gene assigned.
- Fumarate [mitochondrion] + Succinate [cytosol] => Fumarate [cytosol] + Succinate [mitochondrion]. R01132, no gene assigned.
- D-Glucose 6-phosphate [cytosol] <=> D-Glucose 6-phosphate [endoplasmic reticulum]. R00580, no gene assigned.
- D-Galactose [extracellular space] + H+ [extracellular space] => D-Galactose [cytosol] + H+ [cytosol]. R00581, no gene assigned.
- Glycolaldehyde [cytosol] <=> Glycolaldehyde [mitochondrion]. R00587, no gene assigned.
- GDP-D-mannose [cytosol] + GMP C10H12N5O8P [Golgi apparatus] => GDP-D-mannose [Golgi apparatus] + GMP C10H12N5O8P [cytosol]. R00594, no gene assigned.
- GDP C10H12N5O11P2 [Golgi apparatus] + H+ [cytosol] <=> GDP C10H12N5O11P2 [cytosol] + H+ [Golgi apparatus]. R00595, no gene assigned.
- GDP C10H12N5O11P2 [cytosol] <=> GDP C10H12N5O11P2 [nucleus]. R00596, no gene assigned.
- amy [cytosol] => amy [vacuole]. R00605, no gene assigned.
- glcD [cytosol] <=> glcD [vacuole]. R00609, no gene assigned.
- glnL [extracellular space] + H+ [extracellular space] => glnL [cytosol] + H+ [cytosol]. R00612, no gene assigned.
- glnL [cytosol] + H+ [cytosol] <=> glnL [nucleus] + H+ [nucleus]. R00611, no gene assigned.
- glnL [cytosol] + H+ [vacuole] => glnL [vacuole] + H+ [cytosol]. R00613, no gene assigned.
- glnL [vacuole] + H+ [vacuole] => glnL [cytosol] + H+ [cytosol]. R00614, no gene assigned.
- gluL [extracellular space] + H+ [extracellular space] => gluL [cytosol] + H+ [cytosol]. R00627, no gene assigned.
- gluL [vacuole] + H+ [vacuole] => gluL [cytosol] + H+ [cytosol]. R00629, no gene assigned.
- Glyoxylate [cytosol] <=> Glyoxylate [peroxisome]. R00634, no gene assigned.
- Glycerol 3-phosphate [cytosol] => Glycerol 3-phosphate [mitochondrion]. R00636, no gene assigned.
- Glycerol [extracellular space] + H+ [extracellular space] => Glycerol [cytosol] + H+ [cytosol]. R00639, no gene assigned.
- Glycine [extracellular space] + H+ [extracellular space] => Glycine [cytosol] + H+ [cytosol]. R00645, no gene assigned.
- Glycine [cytosol] + H+ [cytosol] <=> Glycine [mitochondrion] + H+ [mitochondrion]. R00644, no gene assigned.
- Guanosine [extracellular space] + H+ [extracellular space] => Guanosine [cytosol] + H+ [cytosol]. R00652, no gene assigned.
- Guanosine [cytosol] + H+ [cytosol] <=> Guanosine [mitochondrion] + H+ [mitochondrion]. R00653, no gene assigned.
- ATP C10H12N5O13P3 [vacuole] + Reduced glutathione [cytosol] + H2O [vacuole] => ADP C10H12N5O10P2 [vacuole] + Reduced glutathione [vacuole] + H+ [vacuole] + Phosphate [vacuole]. R00659, no gene assigned.
- GDP C10H12N5O11P2 [mitochondrion] + GTP C10H12N5O14P3 [cytosol] + H+ [cytosol] => GDP C10H12N5O11P2 [cytosol] + GTP C10H12N5O14P3 [mitochondrion] + H+ [mitochondrion]. R00666, no gene assigned.
- Guanine [extracellular space] + H+ [extracellular space] => Guanine [cytosol] + H+ [cytosol]. R00669, no gene assigned.
- Guanine [cytosol] <=> Guanine [mitochondrion]. R00670, no gene assigned.
- H2O2 [cytosol] <=> H2O2 [nucleus]. R00671, no gene assigned.
- H2O [cytosol] <=> H2O [endoplasmic reticulum]. R00673, no gene assigned.
- H2O [cytosol] <=> H2O [mitochondrion]. R00674, no gene assigned.
- H2O [nucleus] <=> H2O [cytosol]. R00675, no gene assigned.
- H2O [cytosol] <=> H2O [peroxisome]. R00676, no gene assigned.
- H2O [cytosol] <=> H2O [vacuole]. R00677, no gene assigned.
- Bicarbonate [cytosol] <=> Bicarbonate [nucleus]. R00691, no gene assigned.
- H+ [cytosol] + hcysL [cytosol] <=> H+ [peroxisome] + hcysL [peroxisome]. R00693, no gene assigned.
- All trans Hexaprenyl diphosphate C30H49O7P2 [cytosol] <=> All trans Hexaprenyl diphosphate C30H49O7P2 [mitochondrion]. R00702, no gene assigned.
- H+ [mitochondrion] + hisL [mitochondrion] <=> H+ [cytosol] + hisL [cytosol]. R00705, no gene assigned.
- H+ [vacuole] + hisL [cytosol] => H+ [cytosol] + hisL [vacuole]. R00707, no gene assigned.
- H+ [extracellular space] + hisL [extracellular space] => H+ [cytosol] + hisL [cytosol]. R00706, no gene assigned.
- Hydroxymethylglutaryl CoA C27H39N7O20P3S [cytosol] <=> Hydroxymethylglutaryl CoA C27H39N7O20P3S [mitochondrion]. R00715, no gene assigned.
- H+ [extracellular space] + Hypoxanthine [extracellular space] => H+ [cytosol] + Hypoxanthine [cytosol]. R00727, no gene assigned.
- Isoamyl alcohol C5H12O [cytosol] <=> Isoamyl alcohol C5H12O [mitochondrion]. R00732, no gene assigned.
- Indole 3 acetaldehyde C10H9NO [cytosol] <=> Indole 3 acetaldehyde C10H9NO [mitochondrion]. R00742, no gene assigned.
- H+ [extracellular space] + ileL [extracellular space] => H+ [cytosol] + ileL [cytosol]. R00746, no gene assigned.
- H+ [vacuole] + ileL [cytosol] => H+ [cytosol] + ileL [vacuole]. R00747, no gene assigned.
- H+ [vacuole] + ileL [vacuole] => H+ [cytosol] + ileL [cytosol]. R00748, no gene assigned.
- ileL [mitochondrion] => ileL [cytosol]. R00751, no gene assigned.
- Indole 3 acetate C10H8NO2 [cytosol] <=> Indole 3 acetate C10H8NO2 [mitochondrion]. R00755, no gene assigned.
- Indole 3 ethanol C10H11NO [cytosol] <=> Indole 3 ethanol C10H11NO [mitochondrion]. R00757, no gene assigned.
- H+ [extracellular space] + Inosine [extracellular space] => H+ [cytosol] + Inosine [cytosol]. R00760, no gene assigned.
- H+ [extracellular space] + Myo-Inositol [extracellular space] => H+ [cytosol] + Myo-Inositol [cytosol]. R00761, no gene assigned.
- Isopentenyl diphosphate [cytosol] <=> Isopentenyl diphosphate [mitochondrion]. R00763, no gene assigned.
- H+ [extracellular space] + Potassium [extracellular space] <=> H+ [cytosol] + Potassium [cytosol]. R00773, no gene assigned.
- Lcystin [vacuole] + H+ [vacuole] => Lcystin [cytosol] + H+ [cytosol]. R00778, no gene assigned.
- H+ [extracellular space] + leuL [extracellular space] => H+ [cytosol] + leuL [cytosol]. R00779, no gene assigned.
- H+ [vacuole] + leuL [cytosol] => H+ [cytosol] + leuL [vacuole]. R00780, no gene assigned.
- H+ [vacuole] + leuL [vacuole] => H+ [cytosol] + leuL [cytosol]. R00781, no gene assigned.
- H+ [extracellular space] + lacL [extracellular space] => H+ [cytosol] + lacL [cytosol]. R00787, no gene assigned.
- H+ [cytosol] + lacL [cytosol] <=> H+ [mitochondrion] + lacL [mitochondrion]. R00788, no gene assigned.
- H+ [extracellular space] + lysL [extracellular space] => H+ [cytosol] + lysL [cytosol]. R00794, no gene assigned.
- H+ [cytosol] + lysL [cytosol] <=> H+ [mitochondrion] + lysL [mitochondrion]. R00793, no gene assigned.
- H+ [vacuole] + lysL [cytosol] => H+ [cytosol] + lysL [vacuole]. R00795, no gene assigned.
- Mannan C6H10O5 [cytosol] <=> Mannan C6H10O5 [endoplasmic reticulum]. R00804, no gene assigned.
- H+ [extracellular space] + D-Mannose [extracellular space] => H+ [cytosol] + D-Mannose [cytosol]. R00805, no gene assigned.
- H+ [mitochondrion] + metL [mitochondrion] <=> H+ [cytosol] + metL [cytosol]. R00821, no gene assigned.
- H+ [extracellular space] + metL [extracellular space] => H+ [cytosol] + metL [cytosol]. R00822, no gene assigned.
- 1D myo Inositol 1 4 5 trisphosphate C6H9O15P3 [cytosol] <=> 1D myo Inositol 1 4 5 trisphosphate C6H9O15P3 [nucleus]. R00836, no gene assigned.
- Myo-Inositol hexakisphosphate [cytosol] <=> Myo-Inositol hexakisphosphate [nucleus]. R00839, no gene assigned.
- H+ [cytosol] + Nicotinamide adenine dinucleotide - reduced [cytosol] + Ubiquinone 6 C39H58O4 [mitochondrion] => Nicotinamide adenine dinucleotide [cytosol] + Ubiquinol 6 C39H60O4 [mitochondrion]. R00852, no gene assigned.
- Nicotinamide adenine dinucleotide [nucleus] <=> Nicotinamide adenine dinucleotide [cytosol]. R00863, no gene assigned.
- H+ [extracellular space] + Sodium [cytosol] <=> H+ [cytosol] + Sodium [extracellular space]. R00866, no gene assigned.
- Ammonium [cytosol] <=> Ammonium [mitochondrion]. R00885, no gene assigned.
- Ammonium [cytosol] <=> Ammonium [nucleus]. R00886, no gene assigned.
- Ammonium [cytosol] <=> Ammonium [peroxisome]. R00887, no gene assigned.
- H+ [extracellular space] + NMN C11H14N2O8P [extracellular space] => H+ [cytosol] + NMN C11H14N2O8P [cytosol]. R00892, no gene assigned.
- H+ [cytosol] + NMN C11H14N2O8P [cytosol] <=> H+ [mitochondrion] + NMN C11H14N2O8P [mitochondrion]. R00890, no gene assigned.
- O2 [cytosol] <=> O2 [endoplasmic reticulum]. R00915, no gene assigned.
- O2 [cytosol] <=> O2 [mitochondrion]. R00916, no gene assigned.
- H+ [cytosol] + Oxaloacetate [cytosol] <=> H+ [mitochondrion] + Oxaloacetate [mitochondrion]. R00918, no gene assigned.
- H+ [extracellular space] + Ornithine [extracellular space] => H+ [cytosol] + Ornithine [cytosol]. R00933, no gene assigned.
- H+ [cytosol] + Ornithine [mitochondrion] <=> H+ [mitochondrion] + Ornithine [cytosol]. R00934, no gene assigned.
- 2-Oxoglutarate [mitochondrion] + Oxaloglutarate C7H5O7 [cytosol] <=> 2-Oxoglutarate [cytosol] + Oxaloglutarate C7H5O7 [mitochondrion]. R00939, no gene assigned.
- 2-Oxoglutarate [cytosol] + H+ [cytosol] <=> 2-Oxoglutarate [nucleus] + H+ [nucleus]. R00180, no gene assigned.
- 2-Oxoglutarate [cytosol] <=> 2-Oxoglutarate [peroxisome]. R00181, no gene assigned.
- Phenylacetaldehyde [cytosol] <=> Phenylacetaldehyde [mitochondrion]. R00943, no gene assigned.
- Pantetheine 4'-phosphate [cytosol] <=> Pantetheine 4'-phosphate [mitochondrion]. R00944, no gene assigned.
- pantR [cytosol] <=> pantR [mitochondrion]. R00946, no gene assigned.
- Adenosine 3',5'-bisphosphate [cytosol] <=> Adenosine 3',5'-bisphosphate [mitochondrion]. R00947, no gene assigned.
- All trans Pentaprenyl diphosphate C25H41O7P2 [cytosol] <=> All trans Pentaprenyl diphosphate C25H41O7P2 [mitochondrion]. R00954, no gene assigned.
- H+ [mitochondrion] + pheL [mitochondrion] <=> H+ [cytosol] + pheL [cytosol]. R00971, no gene assigned.
- H+ [extracellular space] + pheL [extracellular space] => H+ [cytosol] + pheL [cytosol]. R00972, no gene assigned.
- H+ [cytosol] + Phosphate [cytosol] <=> H+ [mitochondrion] + Phosphate [mitochondrion]. R00976, no gene assigned.
- H+ [cytosol] + Phosphate [cytosol] <=> H+ [nucleus] + Phosphate [nucleus]. R00977, no gene assigned.
- H+ [cytosol] + Phosphate [cytosol] <=> H+ [peroxisome] + Phosphate [peroxisome]. R00978, no gene assigned.
- H+ [extracellular space] + Phosphate [extracellular space] <=> H+ [cytosol] + Phosphate [cytosol]. R00979, no gene assigned.
- H+ [cytosol] + Phosphate [cytosol] <=> H+ [vacuole] + Phosphate [vacuole]. R00980, no gene assigned.
- H+ [extracellular space] + pntoR [extracellular space] => H+ [cytosol] + pntoR [cytosol]. R00992, no gene assigned.
- Protoporphyrinogen IX [cytosol] <=> Protoporphyrinogen IX [mitochondrion]. R01006, no gene assigned.
- H+ [extracellular space] + proL [extracellular space] => H+ [cytosol] + proL [cytosol]. R01017, no gene assigned.
- proL [cytosol] <=> proL [mitochondrion]. R01018, no gene assigned.
- 5-Phospho-alpha-D-ribose 1-diphosphate [cytosol] <=> 5-Phospho-alpha-D-ribose 1-diphosphate [mitochondrion]. R01021, no gene assigned.
- Phytosphingosine 1 phosphate C18H39NO6P [cytosol] => Phytosphingosine 1 phosphate C18H39NO6P [endoplasmic reticulum]. R01025, no gene assigned.
- H+ [cytosol] + Putrescine [extracellular space] => H+ [extracellular space] + Putrescine [cytosol]. R01036, no gene assigned.
- Quinolinate [cytosol] <=> Quinolinate [mitochondrion]. R01064, no gene assigned.
- H+ [extracellular space] + Riboflavin C17H20N4O6 [extracellular space] => H+ [cytosol] + Riboflavin C17H20N4O6 [cytosol]. R01070, no gene assigned.
- Riboflavin C17H20N4O6 [cytosol] <=> Riboflavin C17H20N4O6 [mitochondrion]. R01071, no gene assigned.
- H+ [extracellular space] + serL [extracellular space] => H+ [cytosol] + serL [cytosol]. R01099, no gene assigned.
- H+ [cytosol] + serL [cytosol] <=> H+ [mitochondrion] + serL [mitochondrion]. R01098, no gene assigned.
- Sphinganine 1 phosphate C18H39NO5P [cytosol] => Sphinganine 1 phosphate C18H39NO5P [endoplasmic reticulum]. R01112, no gene assigned.
- H+ [cytosol] + Spermidine [extracellular space] => H+ [extracellular space] + Spermidine [cytosol]. R01115, no gene assigned.
- H2O [cytosol] + Ubiquinone 6 C39H58O4 [mitochondrion] + Spermidine [cytosol] => a_13dampp [cytosol] + a_4abutn [cytosol] + Ubiquinol 6 C39H60O4 [mitochondrion]. R00430, no gene assigned.
- a_4abutn [cytosol] <=> a_4abutn [mitochondrion]. R00079, no gene assigned.
- H+ [cytosol] + Spermine C10H30N4 [extracellular space] => H+ [extracellular space] + Spermine C10H30N4 [cytosol]. R01119, no gene assigned.
- S Squalene 2 3 epoxide C30H50O [endoplasmic reticulum] <=> S Squalene 2 3 epoxide C30H50O [cytosol]. R01120, no gene assigned.
- Squalene C30H50 [cytosol] <=> Squalene C30H50 [endoplasmic reticulum]. R01124, no gene assigned.
- H+ [extracellular space] + Succinate [extracellular space] => H+ [cytosol] + Succinate [cytosol]. R01127, no gene assigned.
- ATP C10H12N5O13P3 [vacuole] + H2O [vacuole] + Taurocholic acid C26H45NO7S [cytosol] => ADP C10H12N5O10P2 [vacuole] + H+ [vacuole] + Phosphate [vacuole] + Taurocholic acid C26H45NO7S [vacuole]. R01140, no gene assigned.
- H+ [extracellular space] + Thymidine C10H14N2O5 [extracellular space] => H+ [cytosol] + Thymidine C10H14N2O5 [cytosol]. R01148, no gene assigned.
- Thiamine diphosphate [cytosol] => Thiamine diphosphate [mitochondrion]. R01151, no gene assigned.
- H+ [extracellular space] + Thiamin [extracellular space] => H+ [cytosol] + Thiamin [cytosol]. R01152, no gene assigned.
- H+ [extracellular space] + thrL [extracellular space] => H+ [cytosol] + thrL [cytosol]. R01159, no gene assigned.
- H+ [cytosol] + thrL [cytosol] <=> H+ [mitochondrion] + thrL [mitochondrion]. R01158, no gene assigned.
- H+ [cytosol] + Thymine C5H6N2O2 [extracellular space] => H+ [extracellular space] + Thymine C5H6N2O2 [cytosol]. R01162, no gene assigned.
- TRDox [cytosol] <=> TRDox [peroxisome]. R01174, no gene assigned.
- TRDrd [cytosol] <=> TRDrd [peroxisome]. R01175, no gene assigned.
- H+ [extracellular space] + Trehalose [extracellular space] => H+ [cytosol] + Trehalose [cytosol]. R01181, no gene assigned.
- H+ [cytosol] + Trehalose [cytosol] <=> H+ [Golgi apparatus] + Trehalose [Golgi apparatus]. R01182, no gene assigned.
- H+ [extracellular space] + trpL [extracellular space] => H+ [cytosol] + trpL [cytosol]. R01186, no gene assigned.
- H+ [cytosol] + trpL [cytosol] <=> H+ [mitochondrion] + trpL [mitochondrion]. R01185, no gene assigned.
- H+ [extracellular space] + tyrL [extracellular space] => H+ [cytosol] + tyrL [cytosol]. R01194, no gene assigned.
- H+ [cytosol] + tyrL [cytosol] <=> H+ [mitochondrion] + tyrL [mitochondrion]. R01192, no gene assigned.
- H+ [cytosol] + tyrL [cytosol] <=> H+ [peroxisome] + tyrL [peroxisome]. R01193, no gene assigned.
- H+ [vacuole] + tyrL [cytosol] => H+ [cytosol] + tyrL [vacuole]. R01195, no gene assigned.
- H+ [vacuole] + tyrL [vacuole] => H+ [cytosol] + tyrL [cytosol]. R01196, no gene assigned.
- UDPgalactose [cytosol] => UDPgalactose [Golgi apparatus]. R01203, no gene assigned.
- H+ [extracellular space] + Uracil [extracellular space] => H+ [cytosol] + Uracil [cytosol]. R01213, no gene assigned.
- 2 H+ [extracellular space] + Urea CH4N2O [extracellular space] => 2 H+ [cytosol] + Urea CH4N2O [cytosol]. R01214, no gene assigned.
- 2 H+ [cytosol] + UMP C9H11N2O9P [mitochondrion] + UTP C9H11N2O15P3 [cytosol] => 2 H+ [mitochondrion] + UMP C9H11N2O9P [cytosol] + UTP C9H11N2O15P3 [mitochondrion]. R01221, no gene assigned.
- UMP C9H11N2O9P [cytosol] <=> UMP C9H11N2O9P [nucleus]. R01207, no gene assigned.
- H+ [extracellular space] + valL [extracellular space] => H+ [cytosol] + valL [cytosol]. R01223, no gene assigned.
- H+ [cytosol] + valL [cytosol] <=> H+ [mitochondrion] + valL [mitochondrion]. R01222, no gene assigned.
- H+ [extracellular space] + Xanthosine [extracellular space] => H+ [cytosol] + Xanthosine [cytosol]. R01230, no gene assigned.
- pa [cytosol] <=> pa [mitochondrion]. R01248, no gene assigned.
- pe [cytosol] <=> pe [Golgi apparatus]. R01250, no gene assigned.
- pe [cytosol] <=> pe [mitochondrion]. R01251, no gene assigned.
- ps [cytosol] <=> ps [Golgi apparatus]. R01273, no gene assigned.
- ps [cytosol] <=> ps [mitochondrion]. R01274, no gene assigned.
- ptd1ino [cytosol] <=> ptd1ino [nucleus]. R01275, no gene assigned.
- ptd4ino [cytosol] <=> ptd4ino [nucleus]. R01276, no gene assigned.
- 2.902 a_13BDglcn [cytosol] + 6.8 ATP C10H12N5O13P3 [cytosol] => CARBOHYDRATE [cell] + 6.8 ADP C10H12N5O10P2 [cytosol] + 6.8 Phosphate [cytosol]. R01282, no gene assigned.
- 0.324 pa [cytosol] + 0.1 pe [cytosol] + 0.1 pc [cytosol] + 0.229 ptd1ino [cytosol] + 0.038 ps [cytosol] => PHOSPHOLIPID [cell]. R01284, no gene assigned.
- 1.85 ATP C10H12N5O13P3 [cytosol] + 0.826 GTP C10H12N5O14P3 [cytosol] + 1.031 CTP C9H12N3O14P3 [cytosol] + 0.662 UTP C9H11N2O15P3 [cytosol] => RNA [cell] + 1.85 ADP C10H12N5O10P2 [cytosol] + 1.85 Phosphate [cytosol]. R01285, no gene assigned.
- 0.946 DATP C10H12N5O12P3 [cytosol] + 0.666 DCTP C9H12N3O13P3 [cytosol] + 0.645 DTTP C10H13N2O14P3 [cytosol] + 0.666 DGTP C10H12N5O13P3 [cytosol] + 4.4 ATP C10H12N5O13P3 [cytosol] => DNA [cell] + 4.4 ADP C10H12N5O10P2 [cytosol] + 4.4 Phosphate [cytosol]. R01286, no gene assigned.
- Glyceraldehyde 3-phosphate [peroxisome] => Glyceraldehyde 3-phosphate [cytosol]. R01295, no gene assigned.
- Dihydroxyacetone [peroxisome] => Dihydroxyacetone [cytosol]. R01296, no gene assigned.
- xu5p [cytosol] => xu5p [peroxisome]. R01297, no gene assigned.
- Formaldehyde [peroxisome] => Formaldehyde [cytosol]. R01298, no gene assigned.
- Fe2+ [cytosol] => Fe2+ [mitochondrion]. R00535, no gene assigned.
- Fe2+ [mitochondrion] => Fe2+ [cytosol]. R00537, no gene assigned.

Subsystem: Transport